MNXR120132: reaction in the MetaNetX namespace

Reaction: 2-(4-hydroxybenzyl)-malate = 3-(4-hydroxybenzyl)-malate
Mass and charge balanced.
EC numbers: 5.4.4; 5.4.4.-

The same reaction in each source database:
- MetaCyc RXN-16494: 2-(4-hydroxybenzyl)-malate => 3-(4-hydroxybenzyl)-malate
- ModelSEED rxn40922: 2-(4-hydroxybenzyl)-malate = 3-(4-hydroxybenzyl)-malate
